A compound

## Properties
  Formula: C19H24N2O
  Exact mass: 296.1889
  Mol weight: 296.41

Name of this compound: Antirhine
KEGG compound C09033

## Cross-references
  CAS: 16049-28-8
  PubChem: 11225
  ChEBI: 2764
  KNApSAcK: C00001686
  J-GLOBAL: J15.451B
